Organism: Homo sapiens

Regulation collected from pathway and interaction resources:
- Binding partners, no direction known: MED4 [HINT, HuRI, IntAct; PMID 33961781, 32296183]; TEX12 [BioGRID, HINT, HuRI; PMID 31437213, 34373646]

Intercellular roles and location: intracellular

Target: SYCE2
Identifier: Q6PIF2
Protein name: Synaptonemal complex central element protein 2